Heme P460: A (Cross) Link to Nitric Oxide
Heme P460: A (Cross) Link to Nitric Oxide. Rachael E. Coleman, et al. Acc Chem Res. ;53(12):2925-2935. PMC8260033, F5

Catalytic cycle of P460 cofactors. The red pathway has been observed in HAO, whereas the red and black pathways have been observed in cyt P460. The gray line represents an off-pathway species. The {FeNO} and {FeNO} species are written in Enemark-Feltham notation, where the superscript represents the number of electrons in the d-manifold and the NO π* orbitals. Reproduced with permission from reference . Copyright 2018, Royal Society of Chemistry.
